Disease: D-bifunctional protein deficiency
KEGG disease H02098
Also called: DBP deficiency; Bifunctional enzyme deficiency
Category: Inherited metabolic disorder

D-bifunctional protein (DBP) deficiency is an autosomal recessive inborn error of peroxisomal fatty acid oxidation. DBP is a homodimeric enzyme with 79-kDa subunits, each of which consists of three functional units. And it catalyzes the second and third steps of peroxisomal beta-oxidation of fatty acids. The biochemical hallmark of this disorder is the accumulation of very long-chain fatty acids (VLCFA), 2-methyl branched-chain fatty acids, and the bile acid intermediates (DHCA/THCA). The clinical presentation is very severe, and most affected children die within the first 2 years of life. Virtually all patients present with neonatal hypotonia and seizures.

Genes
HSD17B4 (hydroxysteroid 17-beta dehydrogenase 4)

Pathways
Primary bile acid biosynthesis (hsa00120)
Peroxisome (hsa04146)

Networks
beta-Oxidation in peroxisome (nt06021)

Parent group
Peroxisomal beta-oxidation enzyme deficiency

Classification
Human diseases in ICD-11 classification > 05 Endocrine, nutritional or metabolic diseases > Metabolic disorders > Inborn errors of metabolism > 5C57  Peroxisomal diseases
Pathway-based classification of diseases > Lipid/glycolipid metabolism > nt06021  beta-Oxidation in peroxisome

Cross-references
ICD-11: 5C57.1
OMIM: 261515

References
Ferdinandusse S et al. Mutational spectrum of D-bifunctional protein deficiency and structure-based genotype-phenotype analysis. Am J Hum Genet 78:112-24 (2006) doi:10.1086/498880
Ferdinandusse S et al. Clinical and biochemical spectrum of D-bifunctional protein deficiency. Ann Neurol 59:92-104 (2006) doi:10.1002/ana.20702
